Pathway figure: Hypothesis model depicting how SLC1A3 regulates p‐AKT
Paper: SLC1A3 promotes gastric cancer progression via the PI3K/AKT signalling pathway. Liyi Xu, et al. J Cell Mol Med. 2020 Dec;24(24):14392-14404. PMC7753768, F7
Candidate Homo sapiens genes, from OCR of the figure and alias matching: GRM1, SLC1A3, SLC2A1, PIK3CA, PIK3CG, PIK3R3, PIK3R4, PIK3CB, PIK3CD, PIK3R5, PIK3R6, AKT2, AKT3, AKT1

Caption: A hypothesis model depicting how SLC1A3 regulates p‐AKT
